Ortholog: ferricrocin synthase
KEGG ortholog K22148
Symbol: SIDC

## Reactions catalysed
  3 N5-Acetyl-N5-hydroxy-L-ornithine + 2 Glycine + L-Serine <=> Ferricrocin (R13750)

## Pathways
  Biosynthesis of various siderophores (map00975)
  Metabolic pathways (map01100)
  Biosynthesis of secondary metabolites (map01110)

## Modules
  Ferricrocin biosynthesis, ornithine => ferricrocin (M01070)

## Genes in model organisms
  Schizosaccharomyces pombe (fission yeast): sib1

## Cross-references
  COG: COG1020 COG4908 COG0236

## References
  Schrettl M et al. Distinct roles for intra- and extracellular siderophores during Aspergillus fumigatus infection. PLoS Pathog 3:1195-207 (2007) doi:10.1371/journal.ppat.0030128
